MNXR137542: mycolic-acid-conglomeration-flux

Reaction: Mycolate compounds (all) (MNXM1934) = trans-cyclopropane-methoxy-meroacid-1-mycolate (MNXM9164)
Not balanced or not checked.
Compounds:
- Mycolate compounds (all) (MNXM1934; biggM:rmyc)
- trans-cyclopropane-methoxy-meroacid-1-mycolate (MNXM9164; seedM:cpd16988)

The same reaction in each source database:
- ModelSEED rxn13501 (mycolic-acid-conglomeration-flux; MYCFLUX4): trans-cyclopropane-methoxy-meroacid-1-mycolate = mycolate compounds (all)
